Pyridoxine 5'-phosphate biosynthesis in Xenorhabdus nematophila (strain ATCC 19061 / DSM 3370 / CCUG 14189 / LMG 1036 / NCIMB 9965 / AN6)

Class: Cofactor biosynthesis

Sub-pathway: pyridoxine 5'-phosphate from D-erythrose 4-phosphate
Step 3 of 5: Phosphoserine aminotransferase, gene serC (XNC1_1562), UniProt Q8RLW0, EC 2.6.1.52
  O-phospho-L-serine + 2-oxoglutarate = 3-phosphooxypyruvate + L-glutamate [RHEA:14329]
  4-(phosphooxy)-L-threonine + 2-oxoglutarate = (R)-3-hydroxy-2-oxo-4-phosphooxybutanoate + L-glutamate [RHEA:16573]
  Cofactors: pyridoxal 5'-phosphate
  Location: Cytoplasm
  Evidence for the pathway: by sequence model
